OSBP, oxysterol binding protein (Macaca mulatta)
================================================

Lipid-related gene in the LIPID MAPS Proteome Database (LMP014459). Gene ID 699325. UniProt F7GLW7.

Map Location: chromosome:14
Similarity: Belongs to the OSBP family.
Similarity: Contains 1 PH domain.
GO process: lipid transport (IEA)
GO component: cell junction (IEA); Golgi apparatus (IEA); nucleolus (IEA)
Domains: Oxysterol-binding protein; Oxysterol-binding protein, conserved site; Pleckstrin homology domain; Pleckstrin homology-like domain